CEP152 (centrosomal protein 152kDa)
Signalling relations curated in SPIKE. Organism: Homo sapiens.

Interacts with: EPB41L3 (Y2H) [PMID 12421765, 17145710]